MNXR145161: 3-hydroxyacyl-CoA dehydrogenase (3-oxohexacosyl-CoA), peroxisomal

Reaction: NADH (MNXM10) + 3-Oxohexacosyl-CoA (MNXM734932) = NAD(+) (MNXM8) + S 3 Hydroxyhexacosyl CoA (MNXM91798)
Not balanced or not checked.
Compounds:
- NADH (MNXM10; chebi:57945), C21H27N7O14P2, charge -2, SMILES NC(=O)C1=CN([C@@H]2O[C@H](COP(=O)([O-])OP(=O)([O-])OC[C@H]3O[C@@H](N4C=NC5=C4N=CN=C5N)[C@H](O)[C@@H]3O)[C@@H](O)[C@H]2O)C=CC1
- 3-Oxohexacosyl-CoA (MNXM734932; seedM:cpd15207)
- NAD(+) (MNXM8; chebi:57540), C21H26N7O14P2, charge -1, SMILES NC(=O)C1=CC=C[N+]([C@@H]2O[C@H](COP(=O)([O-])OP(=O)([O-])OC[C@H]3O[C@@H](N4C=NC5=C4N=CN=C5N)[C@H](O)[C@@H]3O)[C@@H](O)[C@H]2O)=C1
- S 3 Hydroxyhexacosyl CoA (MNXM91798; biggM:3hxccoa)

The same reaction in each source database:
- ModelSEED rxn09461 (3-hydroxyacyl-CoA dehydrogenase (3-oxohexacosyl-CoA), peroxisomal; 3-hydroxyacyl-CoA dehydrogenase (3-oxohexacosyl-CoA); HACD10p): NAD + (S)-3-Hydroxyhexacosyl-CoA = NADH + H+ + 3-Oxohexacosyl-CoA
